Oxidative phosphorylation in Halobacterium salinarum (strain ATCC 700922 / JCM 11081 / NRC-1) (Halobacterium halobium)

Class: Energy metabolism

Member: Cytochrome c oxidase polypeptide 1, gene coxA2 (VNG_0657G), UniProt P33518, EC 7.1.1.9
  4 Fe(II)-[cytochrome c] + O2 + 8 H(+)(in) = 4 Fe(III)-[cytochrome c] + 2 H2O + 4 H(+)(out) [RHEA:11436]
  Location: Cell membrane; Multi-pass membrane protein
  Function: Cytochrome c oxidase is the component of the respiratory chain that catalyzes the reduction of oxygen to water. Subunits 1-3 form the functional core of the enzyme complex. CO I is the catalytic subunit of the enzyme. Electrons originating in cytochrome c are transferred via the copper A center of subunit 2 and heme A of subunit 1 to the bimetallic center formed by heme A3 and copper B.
